Organism: Saccharomyces cerevisiae
Category: Metabolite Pathway / Metabolic

Summary
Carbohydrates are a major component of the diet, and include starch (amylose and amylopectin) and disaccharides such as sucrose, lactose, maltose and, in small amounts, trehalose. Once released from starch or once ingested, sucrose can be degraded into beta-D-fructose and alpha-D-glucose via lysosomal alpha-glucosidase or sucrose-isomaltase. Beta-D-Fructose can be converted to beta-D-fructose-6-phosphate by glucokinase and then to alpha-D-glucose-6-phosphate by the action of glucose phosphate isomerase. Phosphoglucomutase 1 can then act on alpha-D-glucose-6-phosphate (G6P) to generate alpha-D-glucose-1-phosphate. alpha-D-Glucose-1-phosphate (G6P) has several possible fates. It can enter into gluconeogenesis, glycolysis, or the nucleotide sugar metabolism pathway. UDP-glucose pyrophosphorylase 2 can convert alpha-D-glucose-1-phosphate into UDP-glucose, UDP-glucose can then be used to produce D-glucose via trehalose. UDP-glucose can also serve as a precursor to the synthesis of glycogen via glycogen synthase. Glycogen is a starch analogue commonly called an animal starch. Glycogen is found in the cytosol in granules. Glycogen is cleaved and converted to glucose-6-phosphate (G6P) which undergoes glycolysis or can enter the pentose phosphate pathway.

Steps
1. Transport: D-Maltose [Extracellular Space] => D-Maltose [Cytosol]
2. D-Maltose => 2 α-D-Glucose; catalyst: Glucosidase 2 subunit alpha (ROT2); in Cytosol
3. Transport: α-D-Glucose [Extracellular Space] => α-D-Glucose [Cytosol]
4. 4 α-D-Glucose => Glycogen; catalyst: Glucosidase 2 subunit alpha (ROT2); in Extracellular Space
5. Transport: Glycogen [Extracellular Space] => Glycogen [Cytosol]
6. Phosphate + Glycogen => Amylose + Glucose 1-phosphate; EC 2.4.1.1; in Cytosol
7. Glucose 1-phosphate [Cytosol] + Uridine triphosphate [Cytosol] => Uridine diphosphate glucose + Pyrophosphate [Cytosol]; catalyst: UTP--glucose-1-phosphate uridylyltransferase (YHL012W) in Cytosol; EC 2.7.7.9
8. Uridine diphosphate glucose => Amylose + Uridine 5'-diphosphate; catalyst: Glycogen [starch] synthase isoform 2 (GSY2); EC 2.4.1.11
9. Amylose => Glycogen; catalyst: 1,4-alpha-glucan-branching enzyme (GLC3); EC 2.4.1.18; in Cytosol
10. Uridine diphosphate glucose + Glycogen <=> Glycogen + Uridine 5'-diphosphate; catalyst: glycogen(starch) synthase (GSY2, GSY1); EC 2.4.1.11
11. Glycogen => Dextrin; EC 3.2.1.1; in Extracellular Space
12. Dextrin => 3 α-D-Glucose; catalyst: Glucosidase 2 subunit alpha (ROT2); in Extracellular Space
13. Adenosine triphosphate + α-D-Glucose => Glucose 6-phosphate + Adenosine diphosphate; catalyst: Putative glucokinase-2 (EMI2); EC 2.7.1.2; in Cytosol
14. Glucose 6-phosphate + Uridine diphosphate glucose => Trehalose 6-phosphate + Uridine 5'-diphosphate; catalyst: trehalose 6-phosphate synthase (TPS1, TPS3, TPS2, TSL1); EC 2.4.1.15; in Cytosol
15. Trehalose 6-phosphate + Water <=> Phosphate + Trehalose; catalyst: trehalose 6-phosphate synthase (TPS1, TPS3, TPS2, TSL1); in Cytosol
16. Trehalose + Water <=> D-Glucose; catalyst: alpha,alpha-trehalase (ATH1, NTH1, NTH2); EC 3.2.1.28; in Cytosol
17. Adenosine triphosphate + D-Glucose => Glucose 6-phosphate + Adenosine diphosphate; catalyst: Putative glucokinase-2 (EMI2); EC 2.7.1.1; in Cytosol
18. 1,3-β-D-Glucan + α-D-Glucose <=> 1,3-β-D-Glucan + Water; catalyst: glucan 1,3-beta-glucosidase (BGL2, EXG1, SPR1, EXG2); EC 3.2.1.58; in Cytosol
19. 1,3-β-D-Glucan + Uridine 5'-diphosphate <=> 1,3-β-D-Glucan + Uridine diphosphate glucose; catalyst: 1,3-beta-glucan synthase (FKS3, FKS1, GSC2); EC 2.4.1.34; in Cytosol
20. 4 Amylose => Glycogen + 2 α-D-Glucose; in Cytosol
21. Glucose 1-phosphate + Glyceric acid 1,3-biphosphate => α-D-Glucose 1,6-bisphosphate + 3-Phosphoglyceric acid; catalyst: Phosphoribomutase (PRM15); EC 2.7.1.106; in Cytosol
22. Sucrose + Water => D-Fructose + α-D-Glucose; catalyst: Glucosidase 2 subunit alpha (ROT2); in Cytosol
23. Transport: D-Fructose [Extracellular Space] => D-Fructose [Cytosol]
24. D-Fructose + Adenosine triphosphate => Adenosine diphosphate + β-D-Fructose 6-phosphate; catalyst: Putative glucokinase-2 (EMI2); EC 2.7.1.1; in Cytosol
25. β-D-Fructose 6-phosphate <=> Glucose 6-phosphate; catalyst: Glucose-6-phosphate isomerase (PGI1); EC 5.3.1.9; in Cytosol
26. D-Fructose + Adenosine triphosphate => Adenosine diphosphate + β-D-Fructose 6-phosphate; catalyst: hexokinase (GLK1, NGK1, EMI2, HXK2, HXK1); EC 2.7.1.2
27. sucrose-6-phosphate + Water <=> D-Fructose + Glucose 6-phosphate; catalyst: Invertase (SUC2); in Cytosol

Linked pathways
Glycolysis (SMP0000040) via Glucose 6-phosphate; Gluconeogenesis (SMP0000128) via Glucose 6-phosphate

Proteins
Glucose-6-phosphate isomerase (PGI1, P12709); Hexokinase 2 (HXK2, P04807); Hexokinase I (HXK1, P04806); Invertase (SUC2, P00724); glucan 1,3-beta-glucosidase Exg1p (EXG1, P23776); glucan 1,3-beta-glucosidase BGL2 (BGL2, P15703); 1,3-beta-glucan synthase GSC2 (GSC2, P40989); glucan 1,3-beta-glucosidase SSG1 (SPR1, P32603); trehalose 6-phosphate synthase/phosphatase TPS3 (TPS3, P38426); trehalose 6-phosphate synthase/phosphatase (TSL1, P38427); 1,3-beta-glucan synthase FKS3 (FKS3, Q04952); 1,3-beta-D-glucan synthase FKS1 (FKS1, P38631); trehalose-phosphatase TPS2 (TPS2, P31688); alpha,alpha-trehalose-phosphate synthase (UDP-forming) TPS1 (TPS1, Q00764); alpha,alpha-trehalase ATH1 (ATH1, P48016); alpha,alpha-trehalase NTH1 (NTH1, P32356); alpha,alpha-trehalase NTH2 (NTH2, P35172); Putative hexokinase YLR446W (NGK1, Q06204); Hexokinase GLK1 (GLK1, P17709); Putative glucokinase-2 (EMI2, Q04409); Phosphoribomutase (PRM15, Q03262); Glucosidase 2 subunit alpha (ROT2, P38138); glycogen(starch) synthase 2 (GSY2, P27472); glycogen(starch) synthase 1 (GSY1, P23337); glucan 1,3-beta-glucosidase Exg2p (EXG2, P52911); Glycogen [starch] synthase isoform 2 (GSY2, P27472); Probable UTP--glucose-1-phosphate uridylyltransferase (YHL012W, P38709); 1,4-alpha-glucan-branching enzyme (GLC3, P32775)

Metabolites
1,3-β-D-Glucan; 3-Phosphoglyceric acid; Adenosine diphosphate; Adenosine triphosphate; Amylose; D-Fructose; D-Glucose; D-Maltose; Dextrin; Glucose 1-phosphate; Glucose 6-phosphate; Glyceric acid 1,3-biphosphate; Glycogen; Phosphate; Pyrophosphate; Sucrose; Trehalose; Trehalose 6-phosphate; Uridine 5'-diphosphate; Uridine diphosphate glucose; Uridine triphosphate; Water; sucrose-6-phosphate; α-D-Glucose; α-D-Glucose 1,6-bisphosphate; β-D-Fructose 6-phosphate

References
PMID 1908457, PMID 11152943, PMID 12175798, PMID 12695547, PMID 8900126, PMID 1634552, PMID 9169867, PMID 24374639, PMID 9832517, PMID 8346681, PMID 3072254, PMID 3071735, PMID 7813418, PMID 6216253, PMID 9169872, PMID 14562095, PMID 8091229

Pathway: Starch and Sucrose Metabolism (SMP0002380, PW002481)